IFN-A (Interferon (IFN)-A genes)
Signalling relations curated in SPIKE. Organism: Homo sapiens.

- Family with members: IFNA4, IFNA6, IFNA2, IFNA14, IFNA5, IFNA1, IFNA10, IFNA13, IFNA7, IFNA8, IFNA21, IFNA16, IFNA17
- Upstream: IRF3 activates (+) IFN-A by transcription regulation [Zhai 2008, PMID 18851954]
- Downstream: IFN-A activates (+) IFNR - Type I by physical interaction, acting on IFNAR1 [Decker 2005, PMID 16110316]